Dimethylallyl diphosphate biosynthesis in Pseudomonas syringae pv. syringae (strain B728a)

Class: Isoprenoid biosynthesis

Sub-pathway: dimethylallyl diphosphate from (2E)-4-hydroxy-3-methylbutenyl diphosphate
Step 1 of 1: 4-hydroxy-3-methylbut-2-enyl diphosphate reductase, gene ispH (Psyr_0713), UniProt Q4ZYJ1, EC 1.17.7.4
  isopentenyl diphosphate + 2 oxidized [2Fe-2S]-[ferredoxin] + H2O = (2E)-4-hydroxy-3-methylbut-2-enyl diphosphate + 2 reduced [2Fe-2S]-[ferredoxin] + 2 H(+) [RHEA:24488]
  dimethylallyl diphosphate + 2 oxidized [2Fe-2S]-[ferredoxin] + H2O = (2E)-4-hydroxy-3-methylbut-2-enyl diphosphate + 2 reduced [2Fe-2S]-[ferredoxin] + 2 H(+) [RHEA:24825]
  Cofactors: [4Fe-4S] cluster
  Evidence for the pathway: by sequence model
